# hippurate hydrolase
KEGG ortholog K01451
Symbol: hipO
EC: 3.5.1.32

Reactions catalysed
Hippurate + H2O <=> Benzoate + Glycine (R01424)

Functional classification
KEGG Orthology (KO) > Brite Hierarchies > Protein families: metabolism > Peptidases and inhibitors
Enzymes > 3. Hydrolases > 3.5  Acting on carbon-nitrogen bonds, other than peptide bonds > 3.5.1  In linear amides > 3.5.1.32  hippurate hydrolase
Peptidases and inhibitors > Metallo peptidases > Family M20

Genes in model organisms
Pseudomonas aeruginosa PAO1: PA2922, PA4344

Cross-references
COG: COG1473
GO: 0047980

References
Caner V et al. The detection of hipO gene by real-time PCR in thermophilic Campylobacter spp. with very weak and negative reaction of hippurate hydrolysis. Antonie Van Leeuwenhoek 94:527-32 (2008) PMID:18665452
Hani EK and Chan VL. Expression and characterization of Campylobacter jejuni benzoylglycine amidohydrolase (Hippuricase) gene in Escherichia coli. J Bacteriol 177:2396-402 (1995) PMID:7730270
